Disease: Diaphyseal dysplasia with anemia
KEGG disease H00490
Also called: Ghosal hematodiaphyseal dysplasia
Category: Congenital malformation

Diaphyseal dysplasia with anemia (Ghosal) is characterized by increased bone density associated with myelophthisic anemia. Mutation in TBXAS1, which encodes thromboxane synthase, has been reported.

Genes
  TBXAS1 (thromboxane A synthase 1)

Pathways
  Arachidonic acid metabolism (hsa00590)
  Platelet activation (hsa04611)

Classification
  Human diseases in ICD-11 classification > 20 Developmental anomalies > Multiple developmental anomalies or syndromes > LD24  Syndromes with skeletal anomalies as a major feature

Cross-references
  ICD-11: LD24.1Y
  MeSH: C565551
  OMIM: 231095

References
  Genevieve D et al. Thromboxane synthase mutations in an increased bone density disorder (Ghosal syndrome). Nat Genet 40:284-6 (2008) PMID:18264100 [description, gene]
  Mazaheri P et al. Ghosal hematodiaphyseal dysplasia: a rare cause of a myelophthisic anemia. Pediatr Blood Cancer 55:1187-90 (2010) PMID:20672367 [description, gene]
  Mondal RK et al. Ghosal type hemato-diaphyseal dysplasia: a rare variety of Engelmann's disease. Indian J Pediatr 74:291-3 (2007) PMID:17401271 [description]
